Organism: Homo sapiens
Location: Cell membrane; Membrane; Multi-pass membrane protein
General function: Involved in ion channel activity
Specific function: Voltage-sensitive calcium channels (VSCC) mediate the entry of calcium ions into excitable cells and are also involved in a variety of calcium-dependent processes, including muscle contraction, hormone or neurotransmitter release, gene expression, cell motility, cell division and cell death. The isoform alpha-1C gives rise to L-type calcium currents. Long-lasting (L-type) calcium channels belong to the 'high-voltage activated' (HVA) group. They are blocked by dihydropyridines (DHP), phenylalkylamines, benzothiazepines, and by omega-agatoxin-IIIA (omega-Aga-IIIA). They are however insensitive to omega-conotoxin- GVIA (omega-CTx-GVIA) and omega-agatoxin-IVA (omega-Aga-IVA). Calcium channels containing the alpha-1C subunit play an important role in excitation-contraction coupling in the heart. The various isoforms display marked differences in the sensitivity to DHP compounds. Binding of calmodulin or CABP1 at the same regulatory sites results in an opposit effects on the channel function
Domains: Ion_trans (PF00520), Ca_chan_IQ (PF08763)

Pathways:
Acebutolol Action Pathway (SMP00296); Alprenolol Action Pathway (SMP00297); Amiodarone Action Pathway (SMP00665); Amlodipine Action Pathway (SMP00376); Arbutamine Action Pathway (SMP00664); Atenolol Action Pathway (SMP00298); Betaxolol Action Pathway (SMP00299); Bevantolol Action Pathway (SMP00668); Bisoprolol Action Pathway (SMP00300); Bopindolol Action Pathway (SMP00657); Bupranolol Action Pathway (SMP00670); Carteolol Action Pathway (SMP00658); Carvedilol Action Pathway (SMP00367); Diltiazem Action Pathway (SMP00359); Disopyramide Action Pathway (SMP00325); Dobutamine Action Pathway (SMP00662); Epinephrine Action Pathway (SMP00661); Esmolol Action Pathway (SMP00301); Felodipine Action Pathway (SMP00377); Felodipine Metabolism Pathway (SMP00619); Flecainide Action Pathway (SMP00331); Fosphenytoin (Antiarrhythmic) Action Pathway (SMP00326); Ibutilide Action Pathway (SMP00332); Isoprenaline Action Pathway (SMP00663); Isradipine Action Pathway (SMP00378); Labetalol Action Pathway (SMP00368); Levobunolol Action Pathway (SMP00666); Lidocaine (Antiarrhythmic) Action Pathway (SMP00328); Metipranolol Action Pathway (SMP00667); Metoprolol Action Pathway (SMP00302); Mexiletine Action Pathway (SMP00329); Muscle/Heart Contraction (SMP00588); Nadolol Action Pathway (SMP00303); Nebivolol Action Pathway (SMP00366); Nifedipine Action Pathway (SMP00379); Nimodipine Action Pathway (SMP00380); Nisoldipine Action Pathway (SMP00381); Nitrendipine Action Pathway (SMP00382); Oxprenolol Action Pathway (SMP00304); Penbutolol Action Pathway (SMP00305); Phenytoin (Antiarrhythmic) Action Pathway (SMP00327); Pindolol Action Pathway (SMP00306); Practolol Action Pathway (SMP00669); Procainamide (Antiarrhythmic) Action Pathway (SMP00324); Propranolol Action Pathway (SMP00307); Quinidine Action Pathway (SMP00323); Sotalol Action Pathway (SMP00660); Timolol Action Pathway (SMP00659); Tocainide Action Pathway (SMP00330); Verapamil Action Pathway (SMP00375)

Associated metabolites:
Calcium (PMID 21303162); Verapamil; Isradipine (PMID 10766758, 12135765, 9607315); Ibutilide (PMID 15926871, 9257085, 11752352); Nimodipine (PMID 11752352, 8731425, 20334460, 20335610, 19844625, 20661350, 17705883); Nisoldipine (PMID 11752352, 9584217, 9846638, 7592963); Cinnarizine (PMID 3530295, 1281221); Nicardipine (PMID 11752352); O-Desmethylverapamil (D-702) (PMID 15286207, 9846638, 15880143, 19125880); Felodipine (PMID 11752352, 10525060, 17475903); Nitrendipine (PMID 11752352); Nifedipine (PMID 11752352, 9846638); Nilvadipine (PMID 7898101, 9846638); Drotaverine (PMID 12163106, 12823389); Ethanol (PMID 12970385)

Gene Ontology:
Component: integral to membrane; intrinsic to membrane; membrane part; membrane; ion channel complex; cation channel complex; protein complex; voltage-gated calcium channel complex; cell part; calcium channel complex; macromolecular complex
Function: transmembrane transporter activity; voltage-gated calcium channel activity; substrate-specific transmembrane transporter activity; ion transmembrane transporter activity; ion channel activity; cation channel activity; calcium channel activity; transporter activity
Process: divalent metal ion transport; calcium ion transport; di-, tri-valent inorganic cation transport; transmembrane transport; cation transport; ion transport; establishment of localization; transport

References:
PMID 15489334, PMID 16541075, PMID 1316612, PMID 8392192, PMID 7959794, PMID 7737988, PMID 9087614, PMID 9013606, PMID 9607315, PMID 12176756, PMID 17071743, PMID 11741969, PMID 2173707, PMID 1653763, PMID 1335957, PMID 8099908, PMID 12181424, PMID 15140941, PMID 15980432, PMID 15141227, PMID 15454078, PMID 15863612, PMID 17224476

Protein: Voltage-dependent L-type calcium channel subunit alpha-1C (gene CACNA1C, UniProt Q13936, HMDBP02220, locus 12p13.3); also called Calcium channel, L type, alpha-1 polypeptide, isoform 1, cardiac muscle, Voltage-gated calcium channel subunit alpha Cav1.2